Butoconazole Drug Metabolism Action Pathway (PW144752)

Organism: Homo sapiens
Category: Drug Action

Compounds and other labels in the diagram:
Butoconazole